Thiamine diphosphate biosynthesis in Mycobacterium marinum (strain ATCC BAA-535 / M)

Class: Cofactor biosynthesis

Member: Phosphomethylpyrimidine synthase, gene thiC (MMAR_0735), UniProt B2HQM5, EC 4.1.99.17
  5-amino-1-(5-phospho-beta-D-ribosyl)imidazole + S-adenosyl-L-methionine = 4-amino-2-methyl-5-(phosphooxymethyl)pyrimidine + CO + 5'-deoxyadenosine + formate + L-methionine + 3 H(+) [RHEA:24840]
  Cofactors: [4Fe-4S] cluster
  Evidence for the pathway: by sequence model
Member: Thiazole synthase, gene thiG (MMAR_0720), UniProt B2HQ02, EC 2.8.1.10
  [ThiS sulfur-carrier protein]-C-terminal-Gly-aminoethanethioate + 2-iminoacetate + 1-deoxy-D-xylulose 5-phosphate = [ThiS sulfur-carrier protein]-C-terminal Gly-Gly + 2-[(2R,5Z)-2-carboxy-4-methylthiazol-5(2H)-ylidene]ethyl phosphate + 2 H2O + H(+) [RHEA:26297]
  Location: Cytoplasm
  Function: Catalyzes the rearrangement of 1-deoxy-D-xylulose 5-phosphate (DXP) to produce the thiazole phosphate moiety of thiamine. Sulfur is provided by the thiocarboxylate moiety of the carrier protein ThiS. In vitro, sulfur can be provided by H(2)S.
  Evidence for the pathway: by sequence model

Sub-pathway: thiamine phosphate from 4-amino-2-methyl-5-diphosphomethylpyrimidine and 4-methyl-5-(2-phosphoethyl)-thiazole
Step 1 of 1: Thiamine-phosphate synthase, gene thiE (MMAR_0717), UniProt B2HPZ9, EC 2.5.1.3
  2-[(2R,5Z)-2-carboxy-4-methylthiazol-5(2H)-ylidene]ethyl phosphate + 4-amino-2-methyl-5-(diphosphooxymethyl)pyrimidine + 2 H(+) = thiamine phosphate + CO2 + diphosphate [RHEA:47844]
  2-(2-carboxy-4-methylthiazol-5-yl)ethyl phosphate + 4-amino-2-methyl-5-(diphosphooxymethyl)pyrimidine + 2 H(+) = thiamine phosphate + CO2 + diphosphate [RHEA:47848]
  4-methyl-5-(2-phosphooxyethyl)-thiazole + 4-amino-2-methyl-5-(diphosphooxymethyl)pyrimidine + H(+) = thiamine phosphate + diphosphate [RHEA:22328]
  Cofactors: Mg(2+)
  Evidence for the pathway: by sequence model
